Caption: Glycosylation pathway in C. jejuni and E. coli. Glycan assembly, facilitated by pgl locus enzymes, takes place on a lipid carrier, undecaprenyl pyrophosphate (Und-PP), from cytoplasmic pools of nucleotide-activated sugars N-acetylglucosamine (GlcNAc), N-acetylgalactosamine (GalNAc), and glucose (Glc). The glycan is then flipped onto the periplasmic side of the inner membrane, where it is transferred to an asparagine residue on a glycoprotein acceptor motif.
Paper: Improving designer glycan production in Escherichia coli through model-guided metabolic engineering. Joseph A. Wayman, et al. Metab Eng Commun. 2019 Dec;9:e00088. PMC6454127, Fig. 1
Pathway figure: Glycosylation pathway in C. jejuni and E. coli
